Pathway figure: Model of the state of the art of  TWEAK and  TNFA in obesity and  T2D conditions
Paper: TWEAK: A New Player in Obesity and Diabetes. Joan Vendrell, et al. Front Immunol. 2013;4:488. PMC3874549, Figure 1
Automatic matches of the figure's words to Homo sapiens gene names (unchecked): TNFRSF1A, MAPK9, MAPK8, TNFRSF12A, SLC2A4, TRAF2, TNF, NFKB1

Caption: Model of the state of the art of TWEAK and TNFα in obesity and T2D conditions. In obesity and T2D states, higher circulating levels of TNFα and lower levels of sTWEAK have been observed. Additionally, obese adipose tissue is highly infiltrated with macrophages that could be a source of sTWEAK production and also express mTWEAK on the surface. The latter may establish a strong pro-inflammatory response in adipocytes where the Fn14 receptor is over-expressed and activates the NF-κB pathway. In contrast, sTWEAK has been identified as a negative regulator of TNFα signaling since both signal via similar TNFR-associated factors, including TRAF2. Amelioration of TNFα-induced insulin resistance by sTWEAK in obesity and T2D could be a consequence, at least in part, of its direct regulation of JNK1/2 phosphorylation, controlled by PP2A phosphatase which is known to negatively regulate cytokine signaling. PPA2 activation could thereby be linked to the protective role of sTWEAK during the development of insulin resistance. Thus it is tempting to speculate that in obesity and T2D, the increase of mTWEAK and the decrease of sTWEAK may help to maintain the pro-inflammatory effect of TNFα-driven response.
